Molgramostim (USAN/INN)
KEGG drug D05066

Properties
* Formula: C639H1007N171O196S8
* Exact mass: 14468.1853
* Mol weight: 14477.40
* Type: Peptide
* Sequence: APARSPSPST QPWEHVNAIQ EARRLLNLSR DTAAEMNETV EVISEMFDLQ EPTCLQTRLE LYKQGLRGSL TKLKGPLTMM ASHYKQHCPP TPETSCATQI ITFESFKENL KDFLLVIPFD CWEPVQE

Efficacy
* Antineutropenic, Hematopoietic stimulant, Granulocyte-macrophage colony stimulating factor (GM-CSF)

Targets
* CSF2RA (GMCSFR, CD116)

Pathways of the targets
* Cytokine-cytokine receptor interaction (hsa04060)
* JAK-STAT signaling pathway (hsa04630)
* Hematopoietic cell lineage (hsa04640)

Class
* Immunological agent
* DG01753  Colony stimulating factor
* DG01782  Granulocyte macrophage colony-stimulating factors (GM-CSF)

Classification
* Anatomical Therapeutic Chemical (ATC) classification > L ANTINEOPLASTIC AND IMMUNOMODULATING AGENTS > L03 IMMUNOSTIMULANTS > L03A IMMUNOSTIMULANTS > L03AA Colony stimulating factors > L03AA03 Molgramostim
* Drug groups > Immunological agent > DG01753  Colony stimulating factor > DG01782  Granulocyte macrophage colony-stimulating factors (GM-CSF)
* Target-based classification of drugs > Signaling molecules and receptors > Cytokine receptors > CSF and other factor receptors > CSF2RA (GMCSFR, CD116)

Comment
* Recombinant GM-CSF
* ATC code: L03AA03

Cross-references
* CAS: 99283-10-0
* PubChem: 47206793
* » Japanese version   » Back
